Organism: Homo sapiens

Complexes listed under this subunit:
[this subunit] x2 [PDB; PDB:6fjc, PDB:6fb4, PDB:6fd0, PDB:2z0u, PDB:6fjd]

Subunit: WWC1